SCAP-SREBF2 complex
Homo sapiens, CORUM

PAQR3 interacts with Scap/SREBP and promotes localization of Scap/SREBP in the Golgi, resulting in enhanced SREBP processing and cellular cholesterol level.

Synonyms: SCAP-SREBP2 complex
Functions: Golgi apparatus; cholesterol homeostasis
Cell line: HEK293T cells
Purification: coimmunoprecipitation
Reference: PMID 26311497

Subunits (2):
- SCAP (SREBF chaperone): Sterol regulatory element-binding protein cleavage-activating protein
- SREBF2 (sterol regulatory element binding transcription factor 2): Sterol regulatory element-binding protein 2
